Phenomorphan (INN)
KEGG drug D12688

Properties:
- Formula: C24H29NO
- Exact mass: 347.2249
- Mol weight: 347.49

Efficacy:
- Analgesic (narcotic), Opioid receptor agonist

Targets:
- OPRM1

Pathways of the targets:
- Neuroactive ligand-receptor interaction (hsa04080)

Class:
- Neuropsychiatric agent
- DG01564  Opioid receptor agonist
- DG01563  mu-Opioid receptor agonist
- Analgesic
- DG01984  Opioid analgesics

Classification:
- Drug groups > Neuropsychiatric agent > DG01564  Opioid receptor agonist > DG01563  mu-Opioid receptor agonist
- Drug groups > Analgesic > DG01984  Opioid analgesics
- Target-based classification of drugs > G Protein-coupled receptors > Rhodopsin family > Opioid > OPRM1
- Narcotics and psychotropics in Japan [br08308.html] > Narcotics by Control Act Article 2 Table 1 (76 substances)

Cross-references:
- CAS: 468-07-5
- PubChem: 497621101
